Evaluating and responding to mitochondrial dysfunction: The UPRmt and beyond
Evaluating and responding to mitochondrial dysfunction: The UPRmt and beyond. Cole M. Haynes, et al. Trends Cell Biol. ;23(7):311-318. PMC3700555, F2

A model demonstrating how protein synthesis rates are mediated during mitochondrial stress. Conditions including inhibition of a mitochondrial protease required for respiratory chain quality control and mitochondrial ribosome biogenesis [, ], respiratory chain or ATP synthase impairment [] as well as paraquat treatment [] result in phosphorylation of the translation initiation factor eIF2α by the kinase GCN2. The subsequent decrease in protein synthesis potentially reduces the burden on the protein folding and respiratory chain complex assembly machinery, thus protecting the protein-folding environment. In addition to reducing global protein synthesis, phosphorylated eIF2α promotes the translation and thus activation of the transcription factor Gcn4p in yeast and Atf4 in mammals, both of which are also protective during mitochondrial stress [, , ]. It is currently unclear how GCN2 becomes activated or senses mitochondrial dysfunction. But, because GCN2 is known to respond to amino acid deprivation and reactive oxygen species (ROS) and both occur during mitochondrial dysfunction multiple possibilities exist.
